Causal activity model. Organism: Saccharomyces cerevisiae S288C.

1. 5-formyltetrahydrofolate cyclo-ligase activity, enabled by FAU1 [automatically integrated combinatorial: GO_REF:0000123]
   ATP(4-) + (6S)-5-formyltetrahydrofolic acid => hydrogenphosphate + ADP(3-) + chemical entity [GO_REF:0000123]
   occurs in: cytosol [GO_REF:0000123]
   part of: tetrahydrofolate interconversion [GO_REF:0000123]
2. trimethylsulfonium-tetrahydrofolate N-methyltransferase activity
   hydron + dimethyl sulfide + unnamed entity => chemical entity + trimethylsulfonium [GO_REF:0000123]
   occurs in: cytosol [GO_REF:0000123]
   part of: tetrahydrofolate interconversion [GO_REF:0000123]
3. formyltetrahydrofolate deformylase activity
   10-formyltetrahydrofolyl-(Glu)n polyanion + water => hydron + formate + tetrahydrofolate [GO_REF:0000123]
   occurs in: cytosol [GO_REF:0000123]
   part of: tetrahydrofolate interconversion [GO_REF:0000123]
4. methionine synthase activity
   L-homocysteine zwitterion => L-methionine zwitterion + tetrahydrofolate [GO_REF:0000123]
   occurs in: cytosol [GO_REF:0000123]
   part of: tetrahydrofolate interconversion [GO_REF:0000123]
5. formate-tetrahydrofolate ligase activity, enabled by MIS1 [automatically integrated combinatorial: GO_REF:0000123]
   tetrahydrofolate + formate + ATP(4-) => 10-formyltetrahydrofolyl-(Glu)n polyanion + hydrogenphosphate + ADP(3-) [GO_REF:0000123]
   occurs in: cytosol [GO_REF:0000123]
   part of: tetrahydrofolate interconversion [GO_REF:0000123]
   provides input for step 17 (ADE3 methenyltetrahydrofolate cyclohydrolase activity) [automatically integrated combinatorial: GO_REF:0000123]; step 16 (MIS1 methenyltetrahydrofolate cyclohydrolase activity) [automatically integrated combinatorial: GO_REF:0000123]
6. glycine hydroxymethyltransferase activity, enabled by SHM2 [automatically integrated combinatorial: GO_REF:0000123]
   tetrahydrofolate + L-serine zwitterion => 5,10-methylenetetrahydrofolic acid + water + glycine zwitterion [GO_REF:0000123]
   occurs in: cytosol [GO_REF:0000123]
   part of: tetrahydrofolate interconversion [GO_REF:0000123]
   provides input for step 14 (MTD1 methylenetetrahydrofolate dehydrogenase (NAD+) activity) [automatically integrated combinatorial: GO_REF:0000123]; step 13 (MET12 methylenetetrahydrofolate reductase [NAD(P)H] activity) [automatically integrated combinatorial: GO_REF:0000123]; step 12 (ADE3 formate-tetrahydrofolate ligase activity) [automatically integrated combinatorial: GO_REF:0000123]; step 10 (MET13 methylenetetrahydrofolate reductase [NAD(P)H] activity) [automatically integrated combinatorial: GO_REF:0000123]; step 9 (MIS1 formate-tetrahydrofolate ligase activity) [automatically integrated combinatorial: GO_REF:0000123]
7. glycine hydroxymethyltransferase activity, enabled by SHM1 [automatically integrated combinatorial: GO_REF:0000123]
   L-serine zwitterion + tetrahydrofolate => water + 5,10-methylenetetrahydrofolic acid + glycine zwitterion [GO_REF:0000123]
   occurs in: cytosol [GO_REF:0000123]
   part of: tetrahydrofolate interconversion [GO_REF:0000123]
   provides input for step 14 (MTD1 methylenetetrahydrofolate dehydrogenase (NAD+) activity); step 13 (MET12 methylenetetrahydrofolate reductase [NAD(P)H] activity) [automatically integrated combinatorial: GO_REF:0000123]; step 12 (ADE3 formate-tetrahydrofolate ligase activity) [automatically integrated combinatorial: GO_REF:0000123]; step 10 (MET13 methylenetetrahydrofolate reductase [NAD(P)H] activity) [automatically integrated combinatorial: GO_REF:0000123]; step 9 (MIS1 formate-tetrahydrofolate ligase activity) [automatically integrated combinatorial: GO_REF:0000123]
8. glycine dehydrogenase (decarboxylating) activity, enabled by CPX-1268 [automatically integrated combinatorial: GO_REF:0000123]
   unnamed entity + glycine zwitterion + NAD(1-) => carbon dioxide + 5,10-methylenetetrahydrofolic acid + ammonium + NADH(2-) [GO_REF:0000123]
   occurs in: cytosol [GO_REF:0000123]
   part of: tetrahydrofolate interconversion [GO_REF:0000123]
   provides input for step 14 (MTD1 methylenetetrahydrofolate dehydrogenase (NAD+) activity) [automatically integrated combinatorial: GO_REF:0000123]; step 13 (MET12 methylenetetrahydrofolate reductase [NAD(P)H] activity) [automatically integrated combinatorial: GO_REF:0000123]; step 12 (ADE3 formate-tetrahydrofolate ligase activity) [automatically integrated combinatorial: GO_REF:0000123]; step 10 (MET13 methylenetetrahydrofolate reductase [NAD(P)H] activity) [automatically integrated combinatorial: GO_REF:0000123]; step 9 (MIS1 formate-tetrahydrofolate ligase activity) [automatically integrated combinatorial: GO_REF:0000123]
9. formate-tetrahydrofolate ligase activity, enabled by MIS1 [automatically integrated combinatorial: GO_REF:0000123]
   5,10-methylenetetrahydrofolic acid + NADP(3-) => chemical entity + NADPH(4-) [GO_REF:0000123]
   occurs in: cytosol [GO_REF:0000123]
   part of: tetrahydrofolate interconversion [GO_REF:0000123]
10. methylenetetrahydrofolate reductase [NAD(P)H] activity, enabled by MET13 [automatically integrated combinatorial: GO_REF:0000123]
   5,10-methylenetetrahydrofolic acid + NADH(2-) + hydron => 5-methyltetrahydrofolate + NAD(1-) [GO_REF:0000123]
   occurs in: cytosol [GO_REF:0000123]
   part of: tetrahydrofolate interconversion [GO_REF:0000123]
11. methylenetetrahydrofolate reductase (ferredoxin) activity
   hydron + 5,10-methylenetetrahydrofolic acid + reduced ferredoxin => oxidized ferredoxin + 5-methyltetrahydrofolate [GO_REF:0000123]
   occurs in: cytosol [GO_REF:0000123]
   part of: tetrahydrofolate interconversion [GO_REF:0000123]
12. formate-tetrahydrofolate ligase activity, enabled by ADE3 [automatically integrated combinatorial: GO_REF:0000123]
   5,10-methylenetetrahydrofolic acid + NADP(3-) => NADPH(4-) + chemical entity [GO_REF:0000123]
   occurs in: cytosol [GO_REF:0000123]
   part of: tetrahydrofolate interconversion [GO_REF:0000123]
13. methylenetetrahydrofolate reductase [NAD(P)H] activity, enabled by MET12 [automatically integrated combinatorial: GO_REF:0000123]
   hydron + 5,10-methylenetetrahydrofolic acid + NADH(2-) => NAD(1-) + 5-methyltetrahydrofolate [GO_REF:0000123]
   occurs in: cytosol [GO_REF:0000123]
   part of: tetrahydrofolate interconversion [GO_REF:0000123]
14. methylenetetrahydrofolate dehydrogenase (NAD+) activity, enabled by MTD1 [automatically integrated combinatorial: GO_REF:0000123]
   5,10-methylenetetrahydrofolic acid + NAD(1-) => chemical entity + NADH(2-) [GO_REF:0000123]
   occurs in: cytosol [GO_REF:0000123]
   part of: tetrahydrofolate interconversion [GO_REF:0000123]
15. formate-tetrahydrofolate ligase activity, enabled by ADE3 [automatically integrated combinatorial: GO_REF:0000123]
   formate + ATP(4-) + tetrahydrofolate => 10-formyltetrahydrofolyl-(Glu)n polyanion + hydrogenphosphate + ADP(3-) [GO_REF:0000123]
   occurs in: cytosol [GO_REF:0000123]
   part of: tetrahydrofolate interconversion [GO_REF:0000123]
   provides input for step 17 (ADE3 methenyltetrahydrofolate cyclohydrolase activity) [automatically integrated combinatorial: GO_REF:0000123]; step 16 (MIS1 methenyltetrahydrofolate cyclohydrolase activity) [automatically integrated combinatorial: GO_REF:0000123]
16. methenyltetrahydrofolate cyclohydrolase activity, enabled by MIS1 [automatically integrated combinatorial: GO_REF:0000123]
   10-formyltetrahydrofolyl-(Glu)n polyanion + hydron => chemical entity + water [GO_REF:0000123]
   occurs in: cytosol [GO_REF:0000123]
   part of: tetrahydrofolate interconversion [GO_REF:0000123]
17. methenyltetrahydrofolate cyclohydrolase activity, enabled by ADE3 [automatically integrated combinatorial: GO_REF:0000123]
   10-formyltetrahydrofolyl-(Glu)n polyanion + hydron => water + chemical entity [GO_REF:0000123]
   occurs in: cytosol [GO_REF:0000123]
   part of: tetrahydrofolate interconversion [GO_REF:0000123]

Gene products: ADE3, CPX-1268, FAU1, MET12, MET13, MIS1, MTD1, SHM1, SHM2

Model: folate transformations I